EC 3.6.3.2: Mg2+-importing ATPase (BRENDA)
Reaction: ATP + H2O + Mg2+/out = ADP + phosphate + Mg2+/in
Class: Hydrolases > Acting on acid anhydrides > Acting on acid anhydrides to catalyse transmembrane movement of substances
Synonyms: adenosine 5'-triphosphatase, adenosine triphosphatase, ALR1, ALR2, ATP hydrolase, ATP phosphohydrolase, ATPase, CNNM4, complex V (mitochondrial electron transport), CorA, CorA Mg2 transporter homologue, CorA/Mrs2p, ECF1, magnesium transporter, magnesium transporter subtype 1, MagT1, Mg2+ ATPase, Mg2+ transporter, Mg2+-ATPase, Mg2+-dependent ATPase, MGT10, MGT6, MGT9, MgtA, MgtA Mg2+ transporter, MgtB, MgtC, MgtE, mitochondrial Mg2+ channel protein, More, MRS2-4, Mrs2p, oligomycin-sensitive ATPase, oligomycin-sensitive Mg-ATPase